MNXR196266: (2E,6E)-farnesyl-diphosphate diphosphohydrolase (presilphiperfolan-8beta-ol-forming)

Reaction: diphosphate (MNXM11) + presilphiperfolan-8beta-ol (MNXM4786) = (2E,6E)-farnesyl diphosphate (MNXM1363833) + H2O (WATER)
Mass and charge balanced.
Compounds:
- diphosphate (MNXM11; chebi:33019), HO7P2, charge -3, SMILES [H]OP(=O)([O-])OP(=O)([O-])[O-]
- presilphiperfolan-8beta-ol (MNXM4786; chebi:60968), C15H26O, charge 0, SMILES C[C@@H]1CC[C@H]2C(C)(C)C[C@]3(C)CC[C@@H]1[C@@]23O
- (2E,6E)-farnesyl diphosphate (MNXM1363833; chebi:175763), C15H25O7P2, charge -3, SMILES CC(C)=CCC/C(C)=C/CC/C(C)=C/COP(=O)([O-])OP(=O)([O-])[O-]
- H2O (WATER; mnx:WATER), H2O, charge 0, SMILES [H]O[H]
EC numbers: 4.2.3.74 (presilphiperfolanol synthase)

The same reaction in each source database:
- KEGG R09630 ((2E,6E)-farnesyl-diphosphate diphosphohydrolase (presilphiperfolan-8beta-ol-forming)): trans,trans-Farnesyl diphosphate + H2O <=> Presilphiperfolan-8beta-ol + Diphosphate
- MetaCyc RXN-10640: (2E,6E)-farnesyl diphosphate + H2O => presilphiperfolan-8beta-ol + diphosphate
- Rhea 27954: (2E,6E)-farnesyl diphosphate + H2O = presilphiperfolan-8beta-ol + diphosphate
- ModelSEED rxn16472 ((2E,6E)-farnesyl-diphosphate diphosphohydrolase (presilphiperfolan-8beta-ol-forming); BcBOT2, CND15; R09630; presilphiperfolanol synthase): H2O + Farnesyldiphosphate = PPi + H+ + Presilphiperfolan-8beta-ol
